Riboflavin biosynthesis in Lactococcus lactis subsp. lactis (strain IL1403) (Streptococcus lactis)

Class: Cofactor biosynthesis

Sub-pathway: riboflavin from 2-hydroxy-3-oxobutyl phosphate and 5-amino-6-(D-ribitylamino)uracil
Step 1 of 2: 6,7-dimethyl-8-ribityllumazine synthase, gene ribH (LL0996), UniProt Q9CGU6, EC 2.5.1.78
  (2S)-2-hydroxy-3-oxobutyl phosphate + 5-amino-6-(D-ribitylamino)uracil = 6,7-dimethyl-8-(1-D-ribityl)lumazine + phosphate + 2 H2O + H(+) [RHEA:26152]
  Function: Catalyzes the formation of 6,7-dimethyl-8-ribityllumazine by condensation of 5-amino-6-(D-ribitylamino)uracil with 3,4-dihydroxy-2-butanone 4-phosphate. This is the penultimate step in the biosynthesis of riboflavin.
  Evidence for the pathway: by sequence model
